Relations of Homo sapiens GALNT5 in Comparative Toxicogenomics Database, through Pathway Commons
Pathway Commons computed the links between genes from records about chemicals. Many just mean that two genes share a chemical or a treatment in the cited papers.

GALNT5 is affected by Arsenic [PMID 25304211]; CGP 52608 [PMID 28238834]; Glyphosate [PMID 31874349]; Gold [PMID 36057382]; Lactic Acid [PMID 30851411]; N(alpha)-methyl-L-tryptophan [PMID 31054353]; Resveratrol [PMID 23557933]; benzo[a]pyrene [PMID 27901495, 32234424]; bisphenol A [PMID 31601247]; cadmium atom [PMID 33559965]; cisplatin [PMID 27392435]; doxorubicin [PMID 29803840]; fulvestrant [PMID 31601247]; geldanamycin [PMID 26705709]; methylmercury chloride [PMID 34089799]; paracetamol [PMID 29067470]; potassium chromate [PMID 22714537]; propanal [PMID 26079696]; sodium arsenite [PMID 22714537, 28589171, 29301061]; sunitinib [PMID 31533062]; triclosan [PMID 30510588]; valproic acid [PMID 29154799].
GALNT5 is in a complex with RORA.